Pathway figure: Activation of cryptic xylose metabolism by a transcriptional activator Znf1 boosts up xylitol production in the engineered Saccharomyces cerevisiae lacking xylose suppressor BUD21 gene
Paper: Activation of cryptic xylose metabolism by a transcriptional activator Znf1 boosts up xylitol production in the engineered Saccharomyces cerevisiae lacking xylose suppressor BUD21 gene. Pattanan Songdech, et al. Microb Cell Fact. 2022;21:32. PMC8897867, F1
Candidate Homo sapiens genes, from OCR of the figure and alias matching: ENO1, FBP1, MAL, ZNF14, GCY

Caption: Expression levels of Znf1 target genes during glucose–xylose shift. Relative expression levels of genes involved in xylose metabolism, pentose phosphate pathway, glycolysis, gluconeogenesis, glycerol metabolism and TCA cycle were examined using RT-qPCR. Changes in the levels of mRNAs were indicated as following: 2% xylose shift in the wild-type strain (the X rectangle box), in the wild-type strain relative to the znf1∆ strain during the 2% xylose shift (the Y rectangle box) and, in the wild-type strain relative to the znf1∆ strain during growth in 2% glucose (the Z rectangle box). Green, red or yellow color box indicated genes whose expression was either activated/induced, repressed or unaltered by xylose or the transcription factor Znf1, respectively. The relative expression levels were obtained via the comparative Ct method for quantification of the ∆∆Ct values. Altered expression more than 2-folds was considered significant. The arrowheads in the figure represent the direction of enzymatic reactions. Abbreviations: ADH1, alcohol dehydrogenase I; ADH2, alcohol dehydrogenase II; BUD21, component of small ribosomal subunit/ xylose suppressor; COX1, cytochrome c oxidase; CYC3, cytochrome c heme lyase; ENO1, enolase; FBA1, fructose 1,6-bisphosphate aldolase; GCY1, glycerol dehydrogenase; GDH2, glutamate dehydrogenase; GLK1, glucokinase; GND1, 6-phosphogluconate dehydrogenase; GPD1, glycerol-3-P dehydrogenase; GPD2, glycerol-3-P dehydrogenase; GPM1, phosphoglycerate mutase; GPP1, glycerol-3-P phosphatase; GPP2, glycerol-3-P phosphatase; GRE3, aldose reductase; HXK1, hexokinase isoenzyme 1; HXK2, hexokinase isoenzyme II; PFK1, phosphofructokinase I; PFK2, phosphofructokinase II; PGI1, phosphoglucose isomerase; PGK1, 3-phosphoglycerate kinase; PDC1, pyruvate decarboxylase; PYC1, pyruvate carboxylase; PYK1, pyruvate kinase; RKI1, ribose-5-phosphate ketol-isomerase; RPE1, ribulose-5-phosphate 3-epimerase; SDH1, succinate dehydrogenase; SOL3, 6-phosphogluconolactonase; SOL4, 6-phosphogluconolactonase; SOR1, sorbitol dehydrogenase; SOR2, sorbitol dehydrogenase; TAL1, transaldolase; TDH1, glyceraldehyde-3-phosphate dehydrogenase; TKL1, transketolase; TKL2, transketolase; TPI1, triose phosphate isomerase; XKS1, xylulokinase; XYL2, xylitol dehydrogenase; YDL124W, NADPH-dependent alpha-keto amide reductase; YJR096W, xylose and arabinose reductase; YPR1, NADPH-dependent aldo–keto reductase; ZWF1, glucose-6-phosphate dehydrogenase. Compounds, AKG, α-ketoglutarate; 13BPG, 1,3-bisphosphoglycerate; CIT, citrate; DHAP, dihydroxyacetone phosphate; E4P, erythrose 4-phosphate; FDP, fructose-1,6-diphosphate; F6G, fructose-6-phosphate; FUM, fumarate; GAP, glyceraldehyde-3-phosphate; G6P, glucose-6-phosphate; G3P, glyceraldehyde-3-phosphate; ICI, isocitrate; PEP, phosphoenolpyruvate; 3PG, 3-phosphoglycerate; 6PGC, 6-phosphogluconate; 6PGL, 6-phospho-gluconolactonase; MAL, malate; OXA, oxaloacetate; R5P, ribose 5-phosphate; RL5P, ribulose 5-phosphate; S7P; sedoheptulose 7-phosphate; SUCCoA, succinyl CoA; SUCC, succinate; X5P, xylulose 5-phosphate
